A KEGG ortholog group

[Pathways]
* PPAR signaling pathway (map03320)
* Efferocytosis (map04148)
* Insulin resistance (map04931)
* Non-alcoholic fatty liver disease (map04932)
* Hepatitis C (map05160)

[Functional classification]
* KEGG Orthology (KO) > Brite Hierarchies > Protein families: genetic information processing > Transcription factors
* KEGG Orthology (KO) > Brite Hierarchies > Protein families: signaling and cellular processes > Nuclear receptors
* Transcription factors > Eukaryotic type > Zinc finger > Cys4 thyroid hormone receptor-like
* Nuclear receptors > 1. Thyroid hormone like > 1H. Liver X receptor like receptor

The ortholog described above: liver X receptor alpha
KEGG ortholog K08536
Symbol: NR1H3, LXRA

[Genes in model organisms]
* Homo sapiens (human): NR1H3
* Mus musculus (house mouse): Nr1h3
* Rattus norvegicus (rat): Nr1h3
* Danio rerio (zebrafish): nr1h3

[References]
* Zelcer N et al. LXR regulates cholesterol uptake through Idol-dependent ubiquitination of the LDL receptor. Science 325:100-4 (2009) doi:10.1126/science.1168974
* Willy PJ et al. LXR, a nuclear receptor that defines a distinct retinoid response pathway. Genes Dev 9:1033-45 (1995) PMID:7744246
